Olfr807 (MGI:MGI:3030641)
GO-CAM causal activity model. Organism: Mus musculus.

Annotated activities:
- Or6c214 acts causally upstream of or within sensory perception of smell [PMID 14611657]
- Or6c214 acts causally upstream of or within G protein-coupled receptor signaling pathway [PMID 14611657]
- Or6c214 has olfactory receptor activity [PMID 14611657]
Other statements:
- Or6c214 (located in membrane) [PMID 14611657]